Pathway figure: The lignin biosynthetic pathway highlighting the 4-coumarate 3-hydroxylase (C3H) reaction characterized in this study
Paper: 4-Coumarate 3-hydroxylase in the lignin biosynthesis pathway is a cytosolic ascorbate peroxidase. Jaime Barros, et al. Nat Commun. 2019;10:1994. PMC6491607, F1

Caption: The lignin biosynthetic pathway highlighting the 4-coumarate 3-hydroxylase (C3H) reaction characterized in this study. Shadings illustrate key findings in the current understanding of lignin biosynthesis in plants. Model of lignin biosynthesis as understood in the 80 s (in gray), shikimate shunt and substrate preferences of P450 enzymes discovered in the 90 s (in brown), subsequently identified 5H- and C-lignin monomers (in blue), and most recent step discovered (in green). PAL l-phenylalanine ammonia-lyase, PTAL bifunctional l-phenylalanine/l-tyrosine ammonia-lyase, C4H cinnamate 4-hydroxylase, C3H 4-coumarate 3-hydroxylase, COMT caffeate/5-hydroxyferulate 3-O-methyltransferase, F5H ferulate 5-hydroxylase/coniferaldehyde 5-hydroxylase, 4CL 4-hydroxycinnamate:CoA ligase, HCT 4-hydroxycinnamoyl CoA:shikimate/quinate hydroxycinnamoyltransferase, C3’H 4-coumaroyl shikimate/quinate 3’-hydroxylase, CSE caffeoyl shikimate esterase, CCoAOMT caffeoyl CoA 3-O-methyltransferase, CCR cinnamoyl CoA reductase, CAD, cinnamyl alcohol dehydrogenase
